Reaction: L-Dihydroorotate + Oxidized DHOD <-> Reduced DHOD-orotate complex (SABIO-RK)

Escherichia coli: dihydroorotate dehydrogenase (quinone) (EC 1.3.5.2), pyrD (P0A7E1). Source: Insight into the chemistry of flavin reduction and oxidation in Escherichia coli dihydroorotate dehydrogenase obtained by rapid reaction studies (PMID 11284694).
  - L-Dihydroorotate + Oxidized DHOD => Reduced DHOD-orotate complex; cofactor Riboflavin-5-phosphate